MNXR182200: methane,quinol:oxygen oxidoreductase

Reaction: ubiquinol-10 + O2 + methane = ubiquinone-10 + methanol + H2O
Mass and charge balanced.
EC numbers: 1.14.18.3 (methane monooxygenase (particulate))

The same reaction in each source database:
- ModelSEED rxn37119 (methane,quinol:oxygen oxidoreductase; RXN-12219.c.metaexp.CPD-9958_UBIQUINONE-10; methane monooxygenase (particulate)): O2 + Methane + ubiquinol(10) = H2O + Methanol + Ubidecarenone
- ModelSEED rxn37126 (methane,quinol:oxygen oxidoreductase; RXN-12219.e.metaexp.CPD-9958_UBIQUINONE-10; methane monooxygenase (particulate)): O2 + Methane + ubiquinol(10) = H2O + Methanol + Ubidecarenone
